EC 3.1.21.1: deoxyribonuclease I (BRENDA) (part 5 of 7)

Protein in Cyprinus carpio: DN1 (Q8JIP7) (carp) [Yasuda 2004a, Mogi 2003]; studied in [Krawczenko 2005]
Reaction and mechanism in Cyprinus carpio: endonucleolytic cleavage to 5'-phosphodinucleotide and 5'-phosphooligonucleotide end-products (preference for double-stranded DNA) [Yasuda 2004a]; endonucleolytic cleavage to 5'-phosphodinucleotide and 5'-phosphooligonucleotide end-products (conserved residues Glu79, His135, Asp213, and His 252 are involved in catalysis) [Mogi 2003]
Natural substrates and products in Cyprinus carpio: dsDNA + H2O -> 5'-phosphodinucleotide + 5'-phosphooligonucleotide [Mogi 2003]; phylogenetic analysis [Mogi 2003]
Substrates and products in Cyprinus carpio: cosmid DNA + H2O -> ? [Krawczenko 2005]; plasmid DNA + H2O -> ? [Krawczenko 2005]; salmon sperm DNA + H2O -> ? [Krawczenko 2005]
Metals and ions in Cyprinus carpio: Ca2+ (activates) [Yasuda 2004a, Mogi 2003]; Mg2+ (activates) [Yasuda 2004a, Mogi 2003]; Mn2+ (activates) [Mogi 2003]
Inhibitors (-) in Cyprinus carpio: EDTA (complete inhibition at 20 mM) [Mogi 2003]; G-actin (slight inhibition) [Mogi 2003]; actin (40 mM HEPES pH 7.0, 5 mM MgCl2, 1 mM CaCl2) [Krawczenko 2005]
Ki in Cyprinus carpio: 0.00091 mM for actin [Krawczenko 2005]
Specific activity in Cyprinus carpio: purified enzyme [Yasuda 2004a, Mogi 2003]
Localisation in Cyprinus carpio: cytosol [Mogi 2003, Krawczenko 2005]
Source tissue in Cyprinus carpio: hepatopancreas [Yasuda 2004a]; gill filament (low activity) [Mogi 2003]; gill raker (low activity) [Mogi 2003]; heart (low activity) [Mogi 2003]; hepatopancreas (highest enzyme expression and activity) [Mogi 2003]; kidney (low activity) [Mogi 2003]; no activity in brain [Mogi 2003]; pancreas [Mogi 2003]; small intestine [Mogi 2003]; spleen [Mogi 2003]; swim bladder [Mogi 2003]; liver [Krawczenko 2005]
Post-translational modification in Cyprinus carpio: glycoprotein (3.4% carbohydrate content) [Krawczenko 2005]
Variants in Cyprinus carpio: F114A (site-directed mutagenesis, change to human enzyme sequence type, complete abolished affinity for actin) [Mogi 2003]; V68I (site-directed mutagenesis, change to human enzyme sequence type, 90% reduced affinity for actin) [Mogi 2003]
Subunits in Cyprinus carpio: x * 32000, SDS-PAGE [Mogi 2003]
Molecular weight in Cyprinus carpio: 32000 Da (x * 32000, SDS-PAGE) [Mogi 2003]; 31000 Da (SDS-PAGE) [Krawczenko 2005]
pH optimum in Cyprinus carpio: 8 (about, Asp44 is responsible for the higher pH optimum compared to vertebrates, residue 44 might have been involved in the evolutionary change of pH optimum for activity from piscine, reptile and amphibia to vertebrates, who possess a His44 residue and a lower pH optimum) [Yasuda 2004a]; 8 (assay at) [Mogi 2003]
Temperature optimum in Cyprinus carpio: 37 °C (assay at) [Yasuda 2004a]
pI in Cyprinus carpio: the enzyme shows microheterogeneity on 2D-PAGE gels. 3 forms of carp liver DNase with pI 4.9, 4.8, and 4.7 are observed [Krawczenko 2005]
Cloning in Cyprinus carpio: DNA and amino acid sequence determination and analysis, expression in COS-7 cells [Yasuda 2004a, Mogi 2003]
Purification in Cyprinus carpio: 17000fold from hepatopancreas [Yasuda 2004a]; 17000fold from hepatopancreas, to homogeneity [Mogi 2003]; 2 chromatography steps to homogeneity [Krawczenko 2005]
Names used in Cyprinus carpio: DNase I [Yasuda 2004a, Mogi 2003]; enzyme belongs to the piscine DNase I family [Yasuda 2004a]; carp liver DNase [Krawczenko 2005]; deoxyribonuclease I-like enzyme [Krawczenko 2005]; DNase I-like enzyme [Krawczenko 2005]

Protein in Corynebacterium diphtheriae: phage beta infected [Nakamura 1990]; studied in [Stefan 2010]
Natural substrates and products in Corynebacterium diphtheriae: double-stranded DNA + H2O -> 5'-phosphooligonucleotides + ? [Nakamura 1990]
Substrates and products in Corynebacterium diphtheriae: linearized plasmid-DNA + H2O -> 5'-phosphooligonucleotides + H2O [Nakamura 1990]; supercoiled plasmid DNA + H2O -> linear DNA + ? (product: formation of a relaxed circle that subsequently converts to linear DNA if it is nicked on the other strand at the same position) [Nakamura 1990]; double-stranded DNA + H2O -> ? [Stefan 2010]
Metals and ions in Corynebacterium diphtheriae: Ca2+ (in the presence of 3 mM Mg2+, activation at 2 mM) [Nakamura 1990]; Mg2+ (in the presence of 2 mM Ca2+, activation at 3 mM) [Nakamura 1990]; Mn2+ (increasing activation up to 30 mM) [Nakamura 1990]; Zn2+ (peaked activity at 0.1 mM) [Nakamura 1990]; Ca2+ (activates) [Stefan 2010]; Mg2+ (activates) [Stefan 2010]
Inhibitors (-) in Corynebacterium diphtheriae: EDTA [Nakamura 1990]; EGTA [Nakamura 1990]; KCl (less inhibitory than NaCl) [Nakamura 1990]; NaCl (inhibitory at concentrations below 100 mM) [Nakamura 1990]
Localisation in Corynebacterium diphtheriae: extracellular (secreted into the culture medium) [Nakamura 1990]
Variants in Corynebacterium diphtheriae: G52E (the mutation reduces the diphtheria toxin's toxicity) [Stefan 2010]
Subunits in Corynebacterium diphtheriae: x * 61000, SDS-PAGE [Stefan 2010]
Molecular weight in Corynebacterium diphtheriae: 61000 Da (x * 61000, SDS-PAGE) [Stefan 2010]
pH optimum in Corynebacterium diphtheriae: 7.5 [Nakamura 1990]
pH range in Corynebacterium diphtheriae: 5-9 [Nakamura 1990]
Temperature optimum in Corynebacterium diphtheriae: 37 °C [Nakamura 1990]
Thermal stability in Corynebacterium diphtheriae: 4 °C (no activity) [Nakamura 1990]
Cloning in Corynebacterium diphtheriae: mutant G52E (CRM197) is expressed in Escherichia coli BL21AI cells [Stefan 2010]
Purification in Corynebacterium diphtheriae: Hi-Trap chelating column chromatography and Superdex-200 gel filtration [Stefan 2010]
Names used in Corynebacterium diphtheriae: diphtheria toxin [Nakamura 1990, Stefan 2010]; CRM197 (G52E variant of the diphtheria toxin) [Stefan 2010]; DTx [Stefan 2010]

Protein in Equus caballus: DNASE1 (Q4AEE3) [Ueki 2007, Fujihara 2008]
Substrates and products in Equus caballus: DNA + H2O -> 5'-phosphodinucleotide + 5'-phosphooligonucleotide [Ueki 2007]; salmon testis DNA + H2O -> 5'-phosphooligonucleotides + ? [Fujihara 2008]
Inhibitors (-) in Equus caballus: EDTA (10 mM, complete loss of activity) [Ueki 2007]; EGTA (1 mM, complete loss of activity) [Ueki 2007]; Trypsin (is less resistant to trypsin than human DNase I, DNase I activity decreases gradually) [Fujihara 2008]
Specific activity in Equus caballus: 3600 µmol/min/mg (pH 6.5) [Ueki 2007]
Source tissue in Equus caballus: kidney (poor activity) [Ueki 2007]; liver (poor activity) [Ueki 2007]; marked correlation between tissue distribution of enzyme and its sensitivity/resistance to proteolysis [Ueki 2007]; pancreas (poor activity) [Ueki 2007]; parotid gland (high activity) [Ueki 2007]; small intestine (poor activity) [Ueki 2007]; submaxillary gland (poor activity) [Ueki 2007]; parotid gland [Fujihara 2008]
Post-translational modification in Equus caballus: glycoprotein (protein contains a N-linked carbohydrate moiety. Potential glycosylation sites at N18 and N106) [Ueki 2007]
Variants in Equus caballus: N106Q (enzyme activity is lower than that of the wild-type, is unstable to heat and less resistant to trypsin) [Fujihara 2008]; N18Q (enzyme activity is lower than that of the wild-type, is unstable to heat and less resistant to trypsin) [Fujihara 2008]; N18Q/N106Q (enzyme activity is lower than those of the single mutants, is unstable to heat and is the most sensitive to trypsin) [Fujihara 2008]
Thermal stability in Equus caballus: both N-linked glycosylation sites N18 and N106 are required for heat stability [Fujihara 2008]
Stability in Equus caballus: N18 and N106 are both necessary for full enzymatic activity, heat-stability, and trypsin resistance [Fujihara 2008]
Cloning in Equus caballus: expression in COS-7 cell [Ueki 2007]; expression of wild-type and mutants in COS-7 cells [Fujihara 2008]
Purification in Equus caballus: from parotid gland [Ueki 2007]
Names used in Equus caballus: deoxyribonuclease I [Fujihara 2008]; DNase I [Fujihara 2008]

Protein in Escherichia coli: studied in [Lehman 1971, Schaller 1976, Van den Bremer 2004, van den Bremer 2005, Hsia 2005]
Natural substrates and products in Escherichia coli: double-stranded DNA + H2O -> 5'-phosphooligonucleotides + ? (cleaves both strands of a double helix at or near the same level, about 400 nucleotides removed at each endonucleolytic scission, causes a "shattering" at the point of cleavage, leading to the libration of small oligonucleotides by an exonucleolytic mode of attack) [Lehman 1971]; double-stranded DNA + H2O -> 5'-phosphooligonucleotides + ? [Schaller 1976, van den Bremer 2005]
Substrates and products in Escherichia coli: DNA + H2O -> 5'-phosphooligonucleotides + ? (degrades native DNA 7fold faster than denatured DNA; product: products have an avarage chain length of 7 residues) [Lehman 1971]; supercoiled plasmid DNA + H2O -> linear DNA + ? (product: superhelical form converted to circular-relaxed and linear forms) [Schaller 1976]; double-stranded DNA + H2O -> 5'-phosphooligonucleotides + ? [Hsia 2005]
Metals and ions in Escherichia coli: Co2+ (absolute requirement for Mn2+ or Mg2+) [Lehman 1971]; Mg2+ (absolute requirement for Mg2+ or Mn2+) [Lehman 1971]; Mn2+ [Lehman 1971, Hsia 2005]; Mg2+ [Hsia 2005]; Ni2+ [Hsia 2005]; Zn2+ [Hsia 2005]
Inhibitors (-) in Escherichia coli: RNA (enhanced activity by pretreatment with ribonuclease, variety of RNA's including tRNA) [Lehman 1971]; protein Im9 (an Escherichia coli protein that binds to E9 DNase in the cytosol to protect the cell) [Van den Bremer 2004]
Localisation in Escherichia coli: extracellular [Van den Bremer 2004, Hsia 2005]
Source tissue in Escherichia coli: cell culture [Lehman 1971, Schaller 1976, Van den Bremer 2004, van den Bremer 2005]
pH optimum in Escherichia coli: 7.5-8.5 [Lehman 1971]
Storage in Escherichia coli: 4°C, 0.1 M sodium phosphate, pH 7.0, 0.2 M NaCl, 2 months [Schaller 1976]
Purification in Escherichia coli: separation from E2-immunity protein by guanidine-HCl dissociation [Schaller 1976]
Names used in Escherichia coli: colicin E2 [Schaller 1976]; colicin [Van den Bremer 2004]; E9 Dnase [Van den Bremer 2004, van den Bremer 2005]; Colicin E9 [van den Bremer 2005]; ColE7 [Hsia 2005]; ColE9 [Hsia 2005]

Protein in Oreochromis mossambicus: tilapia fish [Hsiao 1997]; dnase1 (O42446) (tilapia) [Yasuda 2004a]
Reaction and mechanism in Oreochromis mossambicus: endonucleolytic cleavage to 5'-phosphodinucleotide and 5'-phosphooligonucleotide end-products (preference for double-stranded DNA) [Yasuda 2004a]
Natural substrates and products in Oreochromis mossambicus: double-stranded DNA + H2O -> 5'-phosphooligonucleotides + ? [Hsiao 1997]
Metals and ions in Oreochromis mossambicus: Mg2+ (highest activity at 10 mM, doubled activity upon addition of 1 mM Ca2+) [Hsiao 1997]; Mn2+ (highest activity at 1 mM, addition of Ca2+ doesn't change activity) [Hsiao 1997]; Ca2+ (activates) [Yasuda 2004a]; Mg2+ (activates) [Yasuda 2004a]
Inhibitors (-) in Oreochromis mossambicus: iodoacetate (50% inhibition at 0.1 M in presence of 4 mM CuCl2 after 15 min) [Hsiao 1997]
Specific activity in Oreochromis mossambicus: units defined as absorbance at 260 nm/ml assay solution [Hsiao 1997]; 670 units/mg protein [Hsiao 1997]; purified enzyme [Yasuda 2004a]
Source tissue in Oreochromis mossambicus: hepatopancreas [Hsiao 1997, Yasuda 2004a]
Post-translational modification in Oreochromis mossambicus: glycoprotein (carbohydrate-chain at Asn 18) [Hsiao 1997]
Subunits in Oreochromis mossambicus: monomer (1 * 30000, SDS-PAGE, gel filtration) [Hsiao 1997]
Molecular weight in Oreochromis mossambicus: 30000 Da (gel filtration, SDS-PAGE, thin-layer IEF, MS analysis) [Hsiao 1997]
pH optimum in Oreochromis mossambicus: 8.5 (in the presence of Mg2+) [Hsiao 1997]; 8 (about, Asp44 is responsible for the higher pH optimum compared to vertebrates, residue 44 might have been involved in the evolutionary change of pH optimum for activity from piscine, reptile and amphibia to vertebrates, who possess a His44 residue and a lower pH optimum) [Yasuda 2004a]
Temperature optimum in Oreochromis mossambicus: 37 °C (assay at) [Yasuda 2004a]
Thermal stability in Oreochromis mossambicus: 55 °C (inactivation after 10 min incubation) [Hsiao 1997]
Cloning in Oreochromis mossambicus: deducing amino acid composition from cDNA [Hsiao 1997]
Purification in Oreochromis mossambicus: to homogeneity by 4step chromatography [Hsiao 1997]; 14000fold from hepatopancreas [Yasuda 2004a]
Names used in Oreochromis mossambicus: DNase I [Yasuda 2004a]; enzyme belongs to the piscine DNase I family [Yasuda 2004a]

Protein in Gallus gallus: chicken [Elgin 1981]; DNASE1 (Q9YGI5) (2 isozymes A and B) [Hu 2003]
Reaction and mechanism in Gallus gallus: endonucleolytic cleavage to 5'-phosphodinucleotide and 5'-phosphooligonucleotide end-products (preference for double-stranded DNA) [Hu 2003]
Natural substrates and products in Gallus gallus: double-stranded DNA + H2O -> 5'-phosphooligonucleotides + ? (DNase I hypersensitive sites of chromatin near the 5'-ends of some genes, necessary for transcription by RNA polymerase II) [Elgin 1981]
Metals and ions in Gallus gallus: Mg2+ (half-maximal activation at 4 mM) [Hu 2003]; Mn2+ (half-maximal activation at 1 mM) [Hu 2003]
Inhibitors (-) in Gallus gallus: 2-mercaptoethanol (slight inhibition) [Hu 2003]; iodoacetate (strong inhibition in presence of Cu2+) [Hu 2003]; resistant to trypsin inactivation in absence of Ca2+ [Hu 2003]
Specific activity in Gallus gallus: purified isozymes A and B [Hu 2003]
Source tissue in Gallus gallus: embryonic blood [Elgin 1981]; pancreas [Hu 2003]
Post-translational modification in Gallus gallus: glycoprotein (binds to concanavalin A, contains an N-glycosylation site) [Hu 2003]
Subunits in Gallus gallus: x * 30000, SDS-PAGE, x * 30859, isozyme A, mass spectrometry, x * 30882, isozyme B, mass spectrometry [Hu 2003]
Molecular weight in Gallus gallus: 30000 Da (x * 30000, SDS-PAGE, x * 30859, isozyme A, mass spectrometry, x * 30882, isozyme B, mass spectrometry) [Hu 2003]; 30859 Da (x * 30000, SDS-PAGE, x * 30859, isozyme A, mass spectrometry, x * 30882, isozyme B, mass spectrometry) [Hu 2003]; 30882 Da (x * 30000, SDS-PAGE, x * 30859, isozyme A, mass spectrometry, x * 30882, isozyme B, mass spectrometry) [Hu 2003]
pH optimum in Gallus gallus: 7-8 (depending on the metal ion used) [Hu 2003]
Temperature optimum in Gallus gallus: 25 °C (assay at) [Hu 2003]
pI in Gallus gallus: 4.43 (isozyme B, isoelectric focusing) [Hu 2003]; 4.56 (isozyme A, isoelectric focusing) [Hu 2003]
Thermal stability in Gallus gallus: 70 °C (inactivation above) [Hu 2003]
Cloning in Gallus gallus: DNA and amino acid sequences determination and analysis, expression in Escherichia coli BL21(DE3) in the insoluble fraction [Hu 2003]
Purification in Gallus gallus: 2479fold from pancreas, isozymes A and B to homogeneity [Hu 2003]
Names used in Gallus gallus: DNase [Hu 2003]

Protein in Physarum polycephalum: studied in [Waterborg 1980]
Natural substrates and products in Physarum polycephalum: double-stranded DNA + H2O -> 5'-phosphooligonucleotides + ? (preference for double-stranded DNA) [Waterborg 1980]
Substrates and products in Physarum polycephalum: DNA + H2O -> 5'-phosphooligonucleotides + ? [Waterborg 1980]; heat-denatured DNA + H2O -> 5'-phosphooligonucleotides + ? [Waterborg 1980]
Metals and ions in Physarum polycephalum: Mg2+ (2.0-7.5 mM for DNases A, B or C) [Waterborg 1980]; Mn2+ (0.8-2.5 mM for DNases A, B or C) [Waterborg 1980]
Inhibitors (-) in Physarum polycephalum: Ca2+ (complete inhibition at 1-10 mM) [Waterborg 1980]; Cu2+ (complete inhibition at 1-10 mM) [Waterborg 1980]; EDTA [Waterborg 1980]; EGTA (activity inhibited) [Waterborg 1980]; Zn2+ (complete inhibition at 1-10 mM) [Waterborg 1980]
Source tissue in Physarum polycephalum: plasmodium (microplasmodium) [Waterborg 1980]
Subunits in Physarum polycephalum: monomer (1 * 16000-17000, four active fractions) [Waterborg 1980]
Molecular weight in Physarum polycephalum: 16000-17000 Da (gel filtration, SDS-PAGE) [Waterborg 1980]
pH optimum in Physarum polycephalum: 8.25 (for DNase A) [Waterborg 1980]; 8.5 (for DNase B) [Waterborg 1980]; 8.75 (for DNase C) [Waterborg 1980]
Stability in Physarum polycephalum: less active in phosphate buffer [Waterborg 1980]; sensitives to repeated freezing and thawing [Waterborg 1980]
Storage in Physarum polycephalum: -20°C, 10 mM Tris-HCl, pH 7.0, 10 mM KCl, 5 M urea, 6 months [Waterborg 1980]
Purification in Physarum polycephalum: to homogeneity by chromatography techniques, isoelectric focusing, gel filtration [Waterborg 1980]
Names used in Physarum polycephalum: DNase A [Waterborg 1980]; DNase B [Waterborg 1980]; DNase C [Waterborg 1980]; EndoDNase [Waterborg 1980]

Protein in Canis lupus familiaris: DNASE1 (Q767J3) [Kaneko 2003]
Reaction and mechanism in Canis lupus familiaris: endonucleolytic cleavage to 5'-phosphodinucleotide and 5'-phosphooligonucleotide end-products (preference for double-stranded DNA) [Kaneko 2003]
Natural substrates and products in Canis lupus familiaris: phylogenetic analysis [Kaneko 2003]
Substrates and products in Canis lupus familiaris: DNA + H2O -> 5'-phosphodinucleotide + 5'-phosphooligonucleotide [Kaneko 2003]
Metals and ions in Canis lupus familiaris: Ca2+ (activates) [Kaneko 2003]; Mg2+ (activates) [Kaneko 2003]; Mn2+ (activates) [Kaneko 2003]; divalent cations are absolutely required for activity [Kaneko 2003]
Inhibitors (-) in Canis lupus familiaris: EDTA (complete inhibition at 20 mM) [Kaneko 2003]; EGTA (complete inhibition at 5 mM) [Kaneko 2003]
Specific activity in Canis lupus familiaris: purified enzyme [Kaneko 2003]
Source tissue in Canis lupus familiaris: kidney (low activity) [Kaneko 2003]; large intestine (low activity) [Kaneko 2003]; liver (low activity) [Kaneko 2003]; no activity in spleen, parotid gland, lung, heart, cerebellum, and cerebrum [Kaneko 2003]; pancreas (highest enzyme activity and expression) [Kaneko 2003]; small intestine (low activity) [Kaneko 2003]; stomach [Kaneko 2003]; sublingual gland (low activity) [Kaneko 2003]
Post-translational modification in Canis lupus familiaris: glycoprotein (1 potential N-glycosylation site) [Kaneko 2003]
pH optimum in Canis lupus familiaris: 6.5 [Kaneko 2003]
Cloning in Canis lupus familiaris: DNA and amino acid sequence determination and analysis, expression in COS-7 cells [Kaneko 2003]
Purification in Canis lupus familiaris: 260fold from pancreas, to homogeneity [Kaneko 2003]
Names used in Canis lupus familiaris: DNase I [Kaneko 2003]; pancreatic DNase I [Kaneko 2003]

Protein in Streptomyces thermovulgaris: studied in [Patil 2004]
Substrates and products in Streptomyces thermovulgaris: double-stranded DNA + H2O -> 5'-phosphooligonucleotides + ? [Patil 2004]; RNA + H2O -> 5'-phosphooligonucleotides + ? [Patil 2004]; single-stranded DNA + H2O -> 5'-phosphooligonucleotides + ? [Patil 2004]
Metals and ions in Streptomyces thermovulgaris: Mn2+ (required) [Patil 2004]
Inhibitors (-) in Streptomyces thermovulgaris: 2-mercaptoethanol [Patil 2004]; Co2+ [Patil 2004]; Cu2+ [Patil 2004]; dithiothreitol [Patil 2004]; EDTA [Patil 2004]; Hg2+ [Patil 2004]; HPO42- [Patil 2004]; Mg2+ [Patil 2004]; NaCl [Patil 2004]; P2O74- [Patil 2004]; Zn2+ [Patil 2004]
Localisation in Streptomyces thermovulgaris: extracellular [Patil 2004]
Source tissue in Streptomyces thermovulgaris: cell culture [Patil 2004]
Molecular weight in Streptomyces thermovulgaris: 22400 Da (gel filtration) [Patil 2004]
pH optimum in Streptomyces thermovulgaris: 8 [Patil 2004]
Temperature optimum in Streptomyces thermovulgaris: 45 °C [Patil 2004]
Stability in Streptomyces thermovulgaris: stable at high concentrations of urea and organic solvents but susceptible to low concentrations of SDS and guanidine hydrochloride [Patil 2004]
Purification in Streptomyces thermovulgaris: to homogeneity [Patil 2004]
Names used in Streptomyces thermovulgaris: extracellular nuclease [Patil 2004]; nuclease Stn beta [Patil 2004]

Protein in Choristoneura fumiferana: spruce budworm [Schernthaner 2002]
Reaction and mechanism in Choristoneura fumiferana: endonucleolytic cleavage to 5'-phosphodinucleotide and 5'-phosphooligonucleotide end-products (preference for single-stranded DNA) [Schernthaner 2002]
Natural substrates and products in Choristoneura fumiferana: dsDNA + H2O -> 5'-phosphodinucleotide + 5'-phosphooligonucleotide [Schernthaner 2002]; enzyme is an integral component of the larval digestive system, enzyme plays an important role in the conversion of the insecticidal crystal protein from Bacillus thuringiensis to the active DNA-free toxin in the larval gut, purified enzyme acts synergistically with the toxin [Schernthaner 2002]; ssDNA + H2O -> 5'-phosphodinucleotide + 5'-phosphooligonucleotide [Schernthaner 2002]
Substrates and products in Choristoneura fumiferana: no activity with homo-oligomers of dA, dC, dG and annealed homo-oligomers of dA/dT, no activity with RNA [Schernthaner 2002]; ssDNA + H2O -> 5'-phosphodinucleotide + 5'-phosphooligonucleotide (preferred substrate) [Schernthaner 2002]
Metals and ions in Choristoneura fumiferana: Ca2+ (activates, transition state metal ions also activate, but are less effective) [Schernthaner 2002]; Mg2+ (best activator, transition state metal ions also activate, but are less effective) [Schernthaner 2002]; divalent alkaline metal ion requirement [Schernthaner 2002]
Inhibitors (-) in Choristoneura fumiferana: EDTA [Schernthaner 2002]; K+ (no inhibition at 50 mM, 50% inhibition at 200 mM) [Schernthaner 2002]; Na+ (no inhibition at 50 mM, 50% inhibition at 200 mM) [Schernthaner 2002]
Localisation in Choristoneura fumiferana: extracellular [Schernthaner 2002]
Source tissue in Choristoneura fumiferana: gut [Schernthaner 2002]; larva [Schernthaner 2002]
Post-translational modification in Choristoneura fumiferana: no glycoprotein [Schernthaner 2002]
Subunits in Choristoneura fumiferana: x * 23000, SDS-PAGE [Schernthaner 2002]
Molecular weight in Choristoneura fumiferana: 23000 Da (x * 23000, SDS-PAGE) [Schernthaner 2002]
pH optimum in Choristoneura fumiferana: 10.5-11 [Schernthaner 2002]
pH range in Choristoneura fumiferana: 9.5-12 (pH activity profile) [Schernthaner 2002]
Purification in Choristoneura fumiferana: from larval gut [Schernthaner 2002]
Names used in Choristoneura fumiferana: DNase I [Schernthaner 2002]

Protein in Coprinopsis cinerea: studied in [Lu 1988]
Natural substrates and products in Coprinopsis cinerea: double-stranded DNA + H2O -> 5'-phosphooligonucleotides + ? (preference for single-stranded and supercoiled DNA) [Lu 1988]
Substrates and products in Coprinopsis cinerea: relaxed circular plasmid DNA + H2O -> 5'-phosphooligonucleotides + ? [Lu 1988]; single-stranded circular DNA + H2O -> 5'-phosphooligonucleotides + ? (preference for single-stranded regions) [Lu 1988]; supercoiled plasmid DNA + H2O -> linear DNA + ? (product: formation of a relaxed circle that subsequently converts to linear DNA if it is nicked on the other strand at the same position) [Lu 1988]
Metals and ions in Coprinopsis cinerea: Ca2+ (in presence of Ca2+ less sensitive to buffer strength) [Lu 1988]; Mg2+ (absolute requirement for activity, highest activity if both Mg2+ and Ca2+ are present) [Lu 1988]
Inhibitors (-) in Coprinopsis cinerea: EGTA (activity inhibited) [Lu 1988]
Specific activity in Coprinopsis cinerea: 21 units/min/ng DNA digested [Lu 1988]
Source tissue in Coprinopsis cinerea: basidiocarp [Lu 1988]
Subunits in Coprinopsis cinerea: dimer (1 * 12000 and 1 * 14000, gel filtration, SDS-PAGE) [Lu 1988]
Molecular weight in Coprinopsis cinerea: 12000 Da (SDS-PAGE) [Lu 1988]; 14000 Da (SDS-PAGE) [Lu 1988]; 22000 Da (gel filtration) [Lu 1988]
pH optimum in Coprinopsis cinerea: 7 [Lu 1988]
pH range in Coprinopsis cinerea: 5-8 (64% activity below pH 5.0, 80% activity above pH 8.0) [Lu 1988]
Temperature optimum in Coprinopsis cinerea: 37 °C [Lu 1988]
Temperature range in Coprinopsis cinerea: 37-60 °C (activity remains unchanged) [Lu 1988]
Thermal stability in Coprinopsis cinerea: 60 °C (stable for 20 min) [Lu 1988]
Stability in Coprinopsis cinerea: sensitives to repeated freezing and thawing [Lu 1988]
Storage in Coprinopsis cinerea: -70°C, 10 mM Tris/HCl, pH 7.4, 50% v/v glycerol, 2 years [Lu 1988]

Protein in Cynops pyrrhogaster: DNASE1 (Q90W31) [Takeshita 2001]
Natural substrates and products in Cynops pyrrhogaster: dsDNA + H2O -> 5'-phosphodinucleotide + 5'-phosphooligonucleotide [Takeshita 2001]; phylogenetic analysis [Takeshita 2001]
Metals and ions in Cynops pyrrhogaster: Ca2+ (essential, binding site characterization) [Takeshita 2001]; Mg2+ [Takeshita 2001]
Inhibitors (-) in Cynops pyrrhogaster: no inhibition by G-actin; no inhibition by G-actin [Takeshita 2001]
Specific activity in Cynops pyrrhogaster: purified enzyme [Takeshita 2001]
Source tissue in Cynops pyrrhogaster: no activity in cerebrum, heart, lung, liver, kidney, spleen, skin, muscle, oesophagus, stomach, duodenum, and large intestine [Takeshita 2001]; pancreas (high activity) [Takeshita 2001]; small intestine (low activity) [Takeshita 2001]
Post-translational modification in Cynops pyrrhogaster: no glycoprotein [Takeshita 2001]
Subunits in Cynops pyrrhogaster: monomer (1 * 40000, SDS-PAGE) [Takeshita 2001]; structural analysis, insertion of a serine residue at position 205 and addition of a cysteine-rich C-stretch at the C-terminus are significant [Takeshita 2001]
Molecular weight in Cynops pyrrhogaster: 40000 Da (gel filtration) [Takeshita 2001]
pH optimum in Cynops pyrrhogaster: 8 (bell-shaped optimum) [Takeshita 2001]
Cloning in Cynops pyrrhogaster: DNA and amino acid sequence determination and analysis, expression in COS-7 cells [Takeshita 2001]; DNA and amino acid sequence determination and analysis, expression in COS-7 cells as His-tagged enzyme [Takeshita 2001]
Purification in Cynops pyrrhogaster: 1400fold from pancreas [Takeshita 2001]; 1800fold from pancreas [Takeshita 2001]
Names used in Cynops pyrrhogaster: DNase I [Takeshita 2001]; enzyme belongs to the DNase I family [Takeshita 2001]

Protein in Lithobates catesbeianus: DNASE1 (Q90WM1) [Takeshita 2001]
Natural substrates and products in Lithobates catesbeianus: dsDNA + H2O -> 5'-phosphodinucleotide + 5'-phosphooligonucleotide [Takeshita 2001]; phylogenetic analysis [Takeshita 2001]
Metals and ions in Lithobates catesbeianus: Ca2+ (essential, binding site characterization) [Takeshita 2001]; Mg2+ [Takeshita 2001]
Inhibitors (-) in Lithobates catesbeianus: no inhibition by G-actin [Takeshita 2001]
Specific activity in Lithobates catesbeianus: purified enzyme [Takeshita 2001]
Source tissue in Lithobates catesbeianus: no activity in cerebrum, heart, lung, liver, kidney, spleen, skin, muscle, oesophagus, stomach, duodenum, and large intestine [Takeshita 2001]; pancreas (high activity) [Takeshita 2001]; small intestine (low activity) [Takeshita 2001]
Post-translational modification in Lithobates catesbeianus: no glycoprotein [Takeshita 2001]
Subunits in Lithobates catesbeianus: monomer (1 * 40000, SDS-PAGE) [Takeshita 2001]; structural analysis, insertion of a serine residue at position 205 and addition of a cysteine-rich C-stretch at the C-terminus are significant [Takeshita 2001]
Molecular weight in Lithobates catesbeianus: 40000 Da (gel filtration) [Takeshita 2001]
pH optimum in Lithobates catesbeianus: 8 (bell-shaped optimum) [Takeshita 2001]
Cloning in Lithobates catesbeianus: DNA and amino acid sequence determination and analysis, expression in COS-7 cells as His-tagged enzyme [Takeshita 2001]
Purification in Lithobates catesbeianus: 1800fold from pancreas [Takeshita 2001]
Names used in Lithobates catesbeianus: DNase I [Takeshita 2001]; enzyme belongs to the DNase I family [Takeshita 2001]

References:
[Lehman 1971] Lehman, I.R. Bacterial deoxyribonucleases (1971), The Enzymes, 3rd Ed. (Boyer, P. D. , ed. ), 4, 251-270.
[Hsiao 1997] Hsiao, Y.M.; Ho, H.C.; Wang, W.Y.; Tam, M.F.; Liao, T.H. Purification and characterization of tilapia (Oreochromis mossambicus) deoxyribonuclease I. Primary structure and cDNA sequence (1997), Eur. J. Biochem., 249, 786-791.
[Nakamura 1990] Nakamura, L.T.; Wisnieski, B.J. Characterization of the deoxyribonuclease activity of diphtheria toxin (1990), J. Biol. Chem., 265, 5237-5241.
[Lu 1988] Lu, B.C.; Wong, W.; Fanning, L.; Sakaguchi, K. Purification and characterization of an endonuclease from fruiting caps of basidiomycete Coprinuns cinereus (1988), Eur. J. Biochem., 174, 725-732.
[Elgin 1981] Elgin, S.C.R. DNase I-hypersensitive sites of chromatin (1981), Cell, 27, 413-415.
[Waterborg 1980] Waterborg, J.H.; Kuyper, C.M.A. Purification and enzymatic characterization of three EndoDNase isoenzymes from Physarum polycephalum (1980), J. Biochem., 87, 651-661.
[Schaller 1976] Schaller, K.; Nomura, M. Colicin E2 is a DNA endonuclease (1976), Proc. Natl. Acad. Sci. USA, 73, 3989-3993.
[Takeshita 2001] Takeshita, H.; Yasuda, T.; Iida, R.; Nakajima, T.; Mori, S.; Mogi, K.; Kaneko, Y.; Kishi, K. Amphibian DNases I are characterized by a C-terminal end with a unique, cysteine-rich stretch and by the insertion of a serine residue into the Ca2+-binding site (2001), Biochem. J., 357, 473-480.
[Yasuda 2004a] Yasuda, T.; Takeshita, H.; Iida, R.; Ueki, M.; Nakajima, T.; Kaneko, Y.; Mogi, K.; Kominato, Y.; Kishi, K. A single amino acid substitution can shift the optimum pH of DNase I for enzyme activity: biochemical and molecular analysis of the piscine DNase I family (2004), Biochim. Biophys. Acta, 1672, 174-183.
[Schernthaner 2002] Schernthaner, J.P.; Milne, R.E.; Kaplan, H. Characterization of a novel insect digestive DNase with a highly alkaline pH optimum (2002), Insect Biochem. Mol. Biol., 32, 255-263.
[Mogi 2003] Mogi, K.; Takeshita, H.; Yasuda, T.; Nakajima, T.; Nakazato, E.; Kaneko, Y.; Itoi, M.; Kishi, K. Carp hepatopancreatic DNase I: biochemical, molecular, and immunological properties (2003), J. Biochem., 133, 377-386.
[Kaneko 2003] Kaneko, Y.; Takeshita, H.; Mogi, K.; Nakajima, T.; Yasuda, T.; Itoi, M.; Kuwano, H.; Kishi, K. Molecular, biochemical and immunological analyses of canine pancreatic DNase I (2003), J. Biochem., 134, 711-718.
[Hu 2003] Hu, C.C.; Lu, S.C.; Cheng, C.C.; Chen, L.H.; Liao, T.H. Chicken deoxyribonuclease: purification, characterization, gene cloning and gene expression (2003), J. Protein Chem., 22, 41-49.
[Van den Bremer 2004] Van den Bremer, E.T.J.; Keeble, A.H.; Visser, A.J.W.G.; Van Hoek, A.; Kleanthous, C.; Heck, A.J.R.; Jiskoot, W. Ligand-induced changes in the conformational dynamics of a bacterial cytotoxic endonuclease (2004), Biochemistry, 43, 4347-4355.
[van den Bremer 2005] van den Bremer, E.T.J.; Keeble, A.H.; Kleanthous, C.; Heck, A.J.R. Metal induced selectivity in phosphate ion binding in E9 DNase (2005), Chem. Commun. (Camb.), 9, 1137-1139.
[Krawczenko 2005] Krawczenko, A.; Ciszak, L.; Malicka-Blaszkiewicz, M. Carp liver DNase - isolation, further characterization and interaction with endogenous actin (2005), Comp. Biochem. Physiol. B, 140B, 141-151.
[Hsia 2005] Hsia, K.C.; Li, C.L.; Yuan, H.S. Structural and functional insight into sugar-nonspecific nucleases in host defense (2005), Curr. Opin. Struct. Biol., 15, 126-134.
[Patil 2004] Patil, N.S.; Deshmukh, S.S.; Shankar, V. Extracellular nuclease from a thermophile, Streptomyces thermonitrificans: production, purification and partial characterization of - double strand preferential - deoxyribonuclease activity (2004), Process Biochem., 40, 1271-1278.
[Ueki 2007] Ueki, M.; Takeshita, H.; Fujihara, J.; Ueta, G.; Nakajima, T.; Kominato, Y.; Kishi, K.; Iida, R.; Yasuda, T. Susceptibility of mammalian deoxyribonucleases I (DNases I) to proteolysis by proteases and its relationships to tissue distribution: Biochemical and molecular analysis of equine DNase I (2007), Comp. Biochem. Physiol. B, 148B, 93-102.
[Fujihara 2008] Fujihara, J.; Yasuda, T.; Kunito, T.; Fujii, Y.; Takatsuka, H.; Moritani, T; Takeshita, H. Two N-linked glycosylation sites (Asn18 and Asn106) are both required for full enzymatic activity, thermal stability, and resistance to proteolysis in mammalian deoxyribonuclease I (2008), Biosci. Biotechnol. Biochem., 72, 3197-3205.
[Stefan 2010] Stefan, A.; Conti, M.; Rubboli, D.; Ravagli, L.; Presta, E.; Hochkoeppler, A. Overexpression and purification of the recombinant diphtheria toxin variant CRM197 in Escherichia coli (2010), J. Biotechnol., 156, 245-252.